Pathway figure: JAK/STAT signaling pathway and miRNAs in pancreatic cancer
Paper: Using microRNAs Networks to Understand Pancreatic Cancer—A Literature Review. Oskar Przybyszewski, et al. Biomedicines. 2024 Aug;12(8). PMC11351910, F5
Possible Homo sapiens genes, matched automatically to the figure's text: EPO, NOS2, NMI, MYC, SOCS6

Caption: JAK/STAT signaling pathway and miRNAs in pancreatic cancer. The figure was partly generated using Servier Medical Art, provided by Servier, licensed under a Creative Commons Attribution 3.0 unported license
